Pathway figure: Wnt/Beta-catenin signaling pathway
Paper: The Wnt/β-catenin signaling pathway in colorectal cancer: mechanism and intervention of traditional Chinese medicine and chemical compound. Sha Zeng, et al. Front Pharmacol. 2025;16(NA). PMC12041774, F1
Possible Homo sapiens genes, matched automatically to the figure's text: LRP5, LRP6, CTNNB1, APC

Caption: The Wnt/β-catenin signaling pathway. In the classical Wnt/β-catenin pathway, when Wnt ligands are absent, Axin binds to β-catenin, GSK3β, and APC. This allows GSK3β to phosphorylate β-catenin, leading to its ubiquitination and subsequent degradation by the APC. As a result, β-catenin is prevented from entering the nucleus and initiating downstream gene transcription. Conversely, in the presence of Wnt ligands, the Wnt receptor binds to Axin, preventing β-catenin from interacting with Axin, GSK3β, and APC. Consequently, β-catenin accumulates and translocates into the nucleus, where it initiates downstream transcription. (The figure was created by Figdraw, https://www.figdraw.com/static/index.html#/)
